EC 4.2.1.1: carbonic anhydrase (BRENDA) (part 13 of 30)
Reaction: H2CO3 = CO2 + H2O

Dai, H.Y.; Hong, C.C.; Liang, S.C.; Yan, M.D.; Lai, G.M.; Cheng, A.L.; Chuang, S.E. Carbonic anhydrase III promotes transformation and invasion capability in hepatoma cells through FAK signaling pathway (2008), Mol. Carcinog., 47, 956-963.
Organisms: Homo sapiens
Substrates and products: CO2 + H2O <=> H2CO3
Inhibitors (-): not inhibited by acetazolamide
Source tissue: hepatoma cell line; liver (predominant expression in the liver of males)
Cloning: expressed in SK-Hep1 cells
Names used: CAIII; carbonic anhydrase III (the enzyme possesses only low carbon dioxide hydratase activity)

Xu, Y.; Feng, L.; Jeffrey, P.D.; Shi, Y.; Morel, F.M. Structure and metal exchange in the cadmium carbonic anhydrase of marine diatoms (2008), Nature, 452, 56-61.
Organisms: Conticribra weissflogii
Substrates and products: CO2 + H2O <=> H2CO3
Metals and ions: Cd2+ (the enzyme uses cadmium as a catalytic metal atom); Zn2+ (Cd2+ can be substituted by Zn2+, yielding an even more efficient enzyme)
Crystal structure: Cd2+-bound CDCA1 in the presence of acetate
Names used: cadmium carbonic anhydrase; CDCA1

Haapasalo, J.; Hilvo, M.; Nordfors, K.; Haapasalo, H.; Parkkila, S.; Hyrskyluoto, A.; Rantala, I.; Waheed, A.; Sly, W.S.; Pastorekova, S.; Pastorek, J.; Parkkila, A.K. Identification of an alternatively spliced isoform of carbonic anhydrase XII in diffusely infiltrating astrocytic gliomas (2008), Neuro-oncology, 10, 131-138.
Organisms: Homo sapiens
Substrates and products: CO2 + H2O <=> H2CO3
Localisation: membrane (transmembrane enzyme)
Source tissue: astrocytoma cell (isozyme CA XII is commonly expressed in diffuse astrocytomas); Caki-1 cell; CCF-STTG1 cell; colon (colon expresses only the longer isoform of carbonic anhydrase XII); kidney (kidney expresses only the longer isoform of carbonic anhydrase XII); U-373MG cell; U-87MG cell
Names used: CA XII; carbonic anhydrase XII

Frison, G.; Ohanessian, G. Metal-histidine-glutamate as a regulator of enzymatic cycles: a case study of carbonic anhydrase (2009), Phys. Chem. Chem. Phys., 11, 374-383.
Organisms: Homo sapiens
Protein: CA2 (P00918)
Substrates and products: CO2 + H2O <=> H2CO3
Metals and ions: Zn2+ (contains zinc)
Names used: CA II; carbonic anhydrase

Martin, C.L.; Tortell, P.D. Bicarbonate transport and extracellular carbonic anhydrase in marine diatoms (2008), Physiol. Plant., 133, 106-116.
Organisms: Asterionella glacialis, Chaetoceros decipiens, Chaetoceros socialis, Chaetoceros vixvisibilis, Conticribra weissflogii, Cylindrotheca fusiformis, Grammatophora oceanica, Leptocylindrus minimus, Leyanella arenaria, Nitzschia thermalis, Odontella aurita, Phaeodactylum tricornutum, Pseudo-nitzschia granii, Pseudo-nitzschia turgidula, Skeletonema costatum, Thalassiosira oceanica, Thalassiosira pseudonana
Substrates and products: CO2 + H2O <=> H2CO3 [Cylindrotheca fusiformis, Skeletonema costatum, Phaeodactylum tricornutum, Conticribra weissflogii, Thalassiosira oceanica, Thalassiosira pseudonana, Asterionella glacialis, Chaetoceros decipiens, Chaetoceros socialis, Chaetoceros vixvisibilis, Grammatophora oceanica, Leptocylindrus minimus, Leyanella arenaria, Nitzschia thermalis, Odontella aurita, Pseudo-nitzschia granii, Pseudo-nitzschia turgidula]
Inhibitors (-): acetazolamide [Asterionella glacialis, Chaetoceros decipiens, Chaetoceros socialis, Chaetoceros vixvisibilis, Conticribra weissflogii, Cylindrotheca fusiformis, Grammatophora oceanica, Leptocylindrus minimus, Leyanella arenaria, Nitzschia thermalis, Odontella aurita, Phaeodactylum tricornutum, Pseudo-nitzschia granii, Pseudo-nitzschia turgidula, Skeletonema costatum, Thalassiosira oceanica, Thalassiosira pseudonana]
Localisation: soluble [Cylindrotheca fusiformis, Skeletonema costatum, Phaeodactylum tricornutum, Conticribra weissflogii, Thalassiosira oceanica, Thalassiosira pseudonana, Asterionella glacialis, Chaetoceros decipiens, Chaetoceros socialis, Chaetoceros vixvisibilis, Grammatophora oceanica, Leptocylindrus minimus, Leyanella arenaria, Nitzschia thermalis, Odontella aurita, Pseudo-nitzschia granii, Pseudo-nitzschia turgidula]
Names used: eCA [Cylindrotheca fusiformis, Skeletonema costatum, Phaeodactylum tricornutum, Conticribra weissflogii, Thalassiosira oceanica, Thalassiosira pseudonana, Asterionella glacialis, Chaetoceros decipiens, Chaetoceros socialis, Chaetoceros vixvisibilis, Grammatophora oceanica, Leptocylindrus minimus, Leyanella arenaria, Nitzschia thermalis, Odontella aurita, Pseudo-nitzschia granii, Pseudo-nitzschia turgidula]; extracellular carbonic anhydrase [Cylindrotheca fusiformis, Skeletonema costatum, Phaeodactylum tricornutum, Conticribra weissflogii, Thalassiosira oceanica, Thalassiosira pseudonana, Asterionella glacialis, Chaetoceros decipiens, Chaetoceros socialis, Chaetoceros vixvisibilis, Grammatophora oceanica, Leptocylindrus minimus, Leyanella arenaria, Nitzschia thermalis, Odontella aurita, Pseudo-nitzschia granii, Pseudo-nitzschia turgidula]

Ynalvez, R.A.; Xiao, Y.; Ward, A.S.; Cunnusamy, K.; Moroney, J.V. Identification and characterization of two closely related beta-carbonic anhydrases from Chlamydomonas reinhardtii (2008), Physiol. Plant., 133, 15-26.
Organisms: Chlamydomonas reinhardtii, Chlamydomonas reinhardtii D66
Substrates and products: CO2 + H2O <=> H2CO3 [Chlamydomonas reinhardtii, Chlamydomonas reinhardtii D66]
Metals and ions: Zn2+ (zinc metalloenzyme) [Chlamydomonas reinhardtii]
Activators (+): 2-mercaptoethanol (increases the activity of isozyme CAH7 by 69% but has no effect on the activity of isozyme CAH8) [Chlamydomonas reinhardtii]
Inhibitors (-): acetazolamide [Chlamydomonas reinhardtii]; azide [Chlamydomonas reinhardtii]; cyanide [Chlamydomonas reinhardtii]; ethoxyzolamide [Chlamydomonas reinhardtii]
IC50: 0.003 mM for azide (isozyme CAH7, in 20 mM 4-(2-hydroxyethyl)-1-piperazine propane sulfonic acid, pH 8.0, at 4°C) [Chlamydomonas reinhardtii]; 0.0044 mM for acetazolamide (isozyme CAH7, in 20 mM 4-(2-hydroxyethyl)-1-piperazine propane sulfonic acid, pH 8.0, at 4°C) [Chlamydomonas reinhardtii]; 0.015 mM for cyanide (isozyme CAH8, in 20 mM 4-(2-hydroxyethyl)-1-piperazine propane sulfonic acid, pH 8.0, at 4°C) [Chlamydomonas reinhardtii]; 0.02 mM for ethoxyzolamide (isozyme CAH8, in 20 mM 4-(2-hydroxyethyl)-1-piperazine propane sulfonic acid, pH 8.0, at 4°C) [Chlamydomonas reinhardtii]; 0.041 mM for acetazolamide (isozyme CAH8, in 20 mM 4-(2-hydroxyethyl)-1-piperazine propane sulfonic acid, pH 8.0, at 4°C) [Chlamydomonas reinhardtii]; 0.044 mM for ethoxyzolamide (isozyme CAH7, in 20 mM 4-(2-hydroxyethyl)-1-piperazine propane sulfonic acid, pH 8.0, at 4°C) [Chlamydomonas reinhardtii]; 0.061 mM for cyanide (isozyme CAH7, in 20 mM 4-(2-hydroxyethyl)-1-piperazine propane sulfonic acid, pH 8.0, at 4°C) [Chlamydomonas reinhardtii]; 1.9 mM for azide (isozyme CAH8, in 20 mM 4-(2-hydroxyethyl)-1-piperazine propane sulfonic acid, pH 8.0, at 4°C) [Chlamydomonas reinhardtii]
Specific activity: the recombinant CAH7 protein has a specific activity of 3.1 Wilbur Anderson units/mg, while the recombinant CAH8 protein has an activity of 4.2 Wilbur Anderson units/mg [Chlamydomonas reinhardtii]
Localisation: periplasm [Chlamydomonas reinhardtii]
Subunits: homodimer (2 * 40000, mature isozyme CAH8) [Chlamydomonas reinhardtii]
Molecular weight: 40000 Da (2 * 40000, mature isozyme CAH8) [Chlamydomonas reinhardtii]; 80000 Da (isoform CAH8, SDS-PAGE) [Chlamydomonas reinhardtii]; 84000 Da (isoform CAH7, SDS-PAGE) [Chlamydomonas reinhardtii]
Cloning: expressed in Escherichia coli [Chlamydomonas reinhardtii]
Purification: amylose resin chromatography [Chlamydomonas reinhardtii]
Names used: beta-carbonic anhydrase [Chlamydomonas reinhardtii]; CAH7 (isoform) [Chlamydomonas reinhardtii]; CAH8 (isoform) [Chlamydomonas reinhardtii]

Kitao, Y.; Harada, H.; Matsuda, Y. Localization and targeting mechanisms of two chloroplastic beta-carbonic anhydrases in the marine diatom Phaeodactylum tricornutum (2008), Physiol. Plant., 133, 68-77.
Organisms: Phaeodactylum tricornutum, Phaeodactylum tricornutum UTEX642
Protein: ptca2 (Q5W8G5) [Phaeodactylum tricornutum, Phaeodactylum tricornutum UTEX642]
Localisation: chloroplast (CA1 but not CA2 is localized in the chloroplast) [Phaeodactylum tricornutum]
Names used: beta-carbonic anhydrase [Phaeodactylum tricornutum]; CA1 [Phaeodactylum tricornutum]

McGinn, P.J.; Morel, F.M. Expression and regulation of carbonic anhydrases in the marine diatom Thalassiosira pseudonana and in natural phytoplankton assemblages from Great Bay, New Jersey (2008), Physiol. Plant., 133, 78-91.
Organisms: Thalassiosira pseudonana
Substrates and products: CO2 + H2O <=> H2CO3
Molecular weight: 25000 Da (SDS-PAGE)
pH optimum: 9
Names used: CA1; carbonic anhydrase

Lapointe, M.; Mackenzie, T.D.; Morse, D. An external delta-carbonic anhydrase in a free-living marine dinoflagellate may circumvent diffusion-limited carbon acquisition (2008), Plant Physiol., 147, 1427-1436.
Organisms: Lingulodinium polyedra
Protein: formerly Gonyaulax polyedra
Substrates and products: CO2 + H2O <=> H2CO3
Inhibitors (-): acetazolamide (a non-membrane-permeable carbonic anhydrase inhibitor)
Localisation: plasma membrane (the enzyme is associated exclusively with the plasma membrane)
Names used: CA1 (isoform); CA2 (isoform); carbonic anhydrase

Ferreira, F.J.; Guo, C.; Coleman, J.R. Reduction of plastid-localized carbonic anhydrase activity results in reduced Arabidopsis seedling survivorship (2008), Plant Physiol., 147, 585-594.
Organisms: Arabidopsis thaliana
Substrates and products: CO2 + H2O <=> H2CO3
Localisation: chloroplast; plastid
Source tissue: seedling
Names used: betaCA1; carbonic anhydrase

Duanmu, D.; Wang, Y.; Spalding, M.H. Thylakoid lumen carbonic anhydrase (CAH3) mutation suppresses air-dier phenotype of LCIB mutant in Chlamydomonas reinhardtii (2008), Plant Physiol., 149, 929-937.
Organisms: Chlamydomonas reinhardtii
Substrates and products: CO2 + H2O <=> H2CO3
Localisation: thylakoid (thylakoid lumen)
Names used: CAH3; carbonic anhydrase

Inada, A.; Nienaber, C.; Katsuta, H.; Fujitani, Y.; Levine, J.; Morita, R.; Sharma, A.; Bonner-Weir, S. Carbonic anhydrase II-positive pancreatic cells are progenitors for both endocrine and exocrine pancreas after birth (2008), Proc. Natl. Acad. Sci. USA, 105, 19915-19919.
Organisms: Homo sapiens
Substrates and products: CO2 + H2O <=> H2CO3
Source tissue: pancreatic cell line
Cloning: expressed in Mus musculus
Names used: CAII; carbonic anhydrase II

Soyut, H.; Beydemir, S. Purification and some kinetic properties of carbonic anhydrase from rainbow trout (Oncorhynchus mykiss) liver and metal inhibition (2008), Protein Pept. Lett., 15, 528-535.
Organisms: Oncorhynchus mykiss
Protein: rainbow trout
Inhibitors (-): Ag+ (uncompetitive inhibition); Co2+ (competitive inhibition); Cu2+ (uncompetitive inhibition); Zn2+ (competitive inhibition)
Ki: 0.05 mM for Co2+; 1.95 mM for Cu2+; 2.19 mM for Ag+; 7.035 mM for Zn2+
IC50: 0.01 mM for Ag+; 0.03 mM for Co2+; 30 mM for Cu2+; 47.1 mM for Zn2+
Source tissue: liver
Molecular weight: 29400 Da (SDS-PAGE); 31000 Da (native enzyme, gel filtration)
pH optimum: 8.5 (in 1 M Tris-SO4 buffer at 4°C); 9 (in 1 M Tris-SO4 buffer)
Temperature optimum: 40 °C
pH stability: 8.5-9 (in 1 M Tris-SO4 buffer)
Purification: Sepharose-4B-L-tyrosine-sulfanilamide affinity column chromatography
Names used: carbonic anhydrase

Di Fiore, A.; Monti, S.M.; Hilvo, M.; Parkkila, S.; Romano, V.; Scaloni, A.; Pedone, C.; Scozzafava, A.; Supuran, C.T.; De Simone, G. Crystal structure of human carbonic anhydrase XIII and its complex with the inhibitor acetazolamide (2009), Proteins, 74, 164-175.
Organisms: Homo sapiens
Substrates and products: CO2 + H2O <=> H2CO3
Metals and ions: Zn2+ (contains Zn2+)
Inhibitors (-): acetazolamide
Ki: 0.000016 mM for acetazolamide
KM: 13.8 mM for CO2
kcat: 150000 s-1 for CO2
Localisation: cytosol
Crystal structure: isozyme CA XIII in the unbound state and in complex with acetazolamide, hanging drop vapour diffusion method, in 20 mM Tris-HCl, pH 7.5, 150 mM NaCl, 1 mM dithiothreitol with 30% (w/v) polyethylene glycol 4000, 0.2 M ammonium acetate, 0.1 M sodium acetate, pH 4.6
Cloning: expressed in Escherichia coli BL21 (DE3) pLysS cells
Purification: GSTrap resin chromatography and NHS-activated Sepharose 4 Fast Flow resin chromatography
Names used: CA XIII; carbonic anhydrase XIII

Tasgin, E.; Nadaroglu, H.; Demir, Y.; Demir, N. Purification and properties of carbonic anhydrase from bone marrow (2009), Asian J. Chem., 21, 5117-5122.
Organisms: Bos taurus
Natural substrates and products: CO2 + H2O <=> H2CO3
Substrates and products: 4-nitrophenyl acetate + H2O -> 4-nitrophenol + acetate
Inhibitors (-): acetazolamide (uncompetitive inhibitor); KSCN (uncompetitive inhibitor); NaN3 (uncompetitive inhibitor); sulfanilamide (uncompetitive inhibitor)
Ki: 0.00000718 mM for KSCN (at pH 7.0 and 20°C); 0.0000212 mM for acetazolamide (at pH 7.0 and 20°C); 0.0000343 mM for NaN3 (at pH 7.0 and 20°C); 0.0000521 mM for sulfanilamide (at pH 7.0 and 20°C)
IC50: 0.824 mM for sulfanilamide (at pH 7.0 and 20°C); 1.145 mM for acetazolamide (at pH 7.0 and 20°C); 1.151 mM for KSCN (at pH 7.0 and 20°C); 1.529 mM for NaN3 (at pH 7.0 and 20°C)
KM: 0.002409 mM for 4-nitrophenyl acetate (at pH 7.0 and 20°C)
Specific activity: 0.052 µmol/min/mg (crude homogenate, at 20°C); 7.843 µmol/min/mg (after 150.82fold purification, at 20°C)
Source tissue: bone marrow
Molecular weight: 36000 Da (gel filtration)
pH optimum: 7
pH range: 3-8
Temperature optimum: 35 °C
Temperature range: 20-70 °C
Purification: Sepharose 4B-L-tyrosine sulfanilamide column chromatography
Names used: carbonic anhydrase

Maupin, C.M.; Zheng, J.; Tu, C.; McKenna, R.; Silverman, D.N.; Voth, G.A. Effect of active-site mutation at Asn67 on the proton transfer mechanism of human carbonic anhydrase II (2009), Biochemistry, 48, 7996-8005.
Organisms: Homo sapiens
Protein: CA2 (P00918)
Substrates and products: CO2 + H2O <=> H2CO3
Metals and ions: Zn2+ (zinc-metalloenzyme)
Variants: N67L (the hydrogen-bonding network is disruptedin the active site of the N67L mutant, shows inability to stabilize water clusters when His64 is in the inward orientation, thereby favoring proton transfer when His64 is in the outward orientation)
Cloning: expressed in Escherichia coli BL21(DE3) cells
Purification: mutant enzyme N67L is purified by affinity chromatography using 4-(aminomethyl)benzenesulfonamide coupled to agarose beads
Names used: CA II; carbonic anhydrase II

Avvaru, B.S.; Kim, C.U.; Sippel, K.H.; Gruner, S.M.; Agbandje-McKenna, M.; Silverman, D.N.; McKenna, R. A short, strong hydrogen bond in the active site of human carbonic anhydrase II (2010), Biochemistry, 49, 249-251.
Organisms: Homo sapiens
Protein: CA2 (P00918)
Natural substrates and products: CO2 + H2O <=> H2CO3
Inhibitors (-): bicarbonate
Names used: CA II; carbonic anhydrase II

De Simone, G.; Supuran, C.T. Carbonic anhydrase IX: Biochemical and crystallographic characterization of a novel antitumor target (2010), Biochim. Biophys. Acta, 1804, 404-409.
Organisms: Homo sapiens
Substrates and products: CO2 + H2O <=> H2CO3
Metals and ions: Zn2+ (zinc-containing enzyme)
Inhibitors (-): 5-acetamido-1,3,4-thiadiazole-2-sulfonamide
Ki: 0.025 mM for 5-acetamido-1,3,4-thiadiazole-2-sulfonamide (Escherichia coli recombinant enzyme)
KM: 6.9 mM for CO2 (Escherichia coli recombinant enzyme)
kcat: 380000 s-1 for CO2 (Escherichia coli recombinant enzyme)
kcat/KM: 55000 mM-1 s-1 for CO2 (Escherichia coli recombinant enzyme)
Function: physiological function (isoform CA IX is involved in tumorigenesis through many pathways, such as pH regulation and cell adhesion control)
Expression: up-regulated (expression of CA IX is strongly increased in many types of tumors, such as gliomas/ependymomas, mesotheliomas, and papillary/follicular carcinomas, as well as carcinomas of the bladder, uterine cervix, kidneys, esophagus, lungs, head and neck, breast, brain, vulva, and squamous/basal cell carcinomas)
Localisation: membrane (transmembrane protein)
Subunits: dimer (two catalytic domains of CA IX associate to form a dimer, which is stabilized by the formation of an intermolecular disulfide bond)
Cloning: expressed in Escherichia coli BL21(DE3) cells and in insect cells
Application: medicine (isoform CA IX is used as a marker of tumor hypoxia and as a prognostic factor for many human cancers)
Names used: CA IX; carbonic anhydrase IX

Sugimoto, A.; Ikeda, H.; Tsukamoto, H.; Kihira, K.; Ishioka, M.; Hirose, J.; Hata, T.; Fujioka, H.; Ono, Y. Timolol activates the enzyme activities of human carbonic anhydrase I and II (2010), Biol. Pharm. Bull., 33, 301-306.
Organisms: Homo sapiens
Substrates and products: CO2 + H2O <=> H2CO3
Activators (+): timolol (the formal name is (2S)-1-[(1,1-dimethylethyl)amino]-3-[[4-(4-morpholinyl)-1,2,5-thiadiazol-3-yl]oxy]-2-propanol, timolol noncompetitively activates carbonic anhydrases I and II activities, timolol increases the value of Vmax but does not influence the value of Km)
KM: 0.012 mM for CO2 (isoform CA II, in the presence of 4.5 mM timolol, at 25°C in 0.01 M HEPES buffer (pH 7.4)); 0.013 mM for CO2 (isoform CA II, in the presence of 2.0 mM timolol, at 25°C in 0.01 M HEPES buffer (pH 7.4)); 0.02 mM for CO2 (isoform CA I, in the presence of 1.5 or 3.0 mM timolol, at 25°C in 0.01 M HEPES buffer (pH 7.4)); 13 mM for CO2 (isoform CA II, at 25°C in 0.01 M HEPES buffer pH 7.4, in the absence of timolol); 19 mM for CO2 (isoform CA I, at 25°C in 0.01 M HEPES buffer pH 7.4, in the absence of timolol)
Names used: CA I (isoform); CA II (isoform); carbonic anhydrase I (isoform); carbonic anhydrase II (isoform)

Innocenti, A.; Hilvo, M.; Parkkila, S.; Scozzafava, A.; Supuran, C. Carbonic anhydrase inhibitors: The membrane-associated isoform XV is highly inhibited by inorganic anions (2009), Bioorg. Med. Chem. Lett., 19, 1155-1158.
Organisms: Mus musculus
Substrates and products: CO2 + H2O <=> H2CO3
Inhibitors (-): azide (shows low micromolar inhibition against CA XV); bicarbonate (shows low micromolar inhibition against CA XV); bromide; Carbonate; chloride; cyanide (shows low micromolar inhibition against CA XV); fluoride; hydrogen sulfide (shows low micromolar inhibition against CA XV); hydrogen sulfite (shows low micromolar inhibition against CA XV); Iodide; isoform CA XV is not inhibited by tetrafluoroborate; nitrate; nitrite; perchlorate; phenylarsonic acid; phenylboronic acid; sulfamate; sulfamide; sulfate (shows low micromolar inhibition against CA XV); thiocyanate (shows low micromolar inhibition against CA XV)
Ki: 0.0082 mM for bicarbonate (isozyme CA XV); 0.0085 mM for azide (isozyme CA XV); 0.0092 mM for hydrogen sulfide (isozyme CA XV); 0.0094 mM for cyanide (isozyme CA XV); 0.0095 mM for sulfate (isozyme CA XV); 0.0097 mM for hydrogen sulfite (isozyme CA XV); 0.0101 mM for thiocyanate (isozyme CA XV); 0.0276 mM for cyanide (isozyme CA XV); 0.0374 mM for sulfamide (isozyme CA XV); 0.0544 mM for fluoride (isozyme CA XV); 0.0612 mM for nitrite (isozyme CA XV); 0.0678 mM for phenylboronic acid (isozyme CA XV); 0.0682 mM for phenylarsonic acid (isozyme CA XV); 0.0687 mM for nitrate (isozyme CA XV); 0.0853 mM for chloride (isozyme CA XV); 0.0986 mM for sulfamate (isozyme CA XV); 0.104 mM for bromide (isozyme CA XV); 0.106 mM for Carbonate (isozyme CA XV); 0.288 mM for Iodide (isozyme CA XV)
Localisation: membrane
Names used: Ca XV; carbonic anhydrase XV

Abdo, M.R.; Vullo, D.; Saada, M.C.; Montero, J.L.; Scozzafava, A.; Winum, J.Y.; Supuran, C.T. Carbonic anhydrase activators: activation of human isozymes I, II and IX with phenylsulfonylhydrazido L-histidine derivatives (2009), Bioorg. Med. Chem. Lett., 19, 2440-2443.
Organisms: Homo sapiens
Protein: CA2 (P00918)
Natural substrates and products: CO2 + H2O <=> H2CO3
Activators (+): (2S)-2-amino-3-(1H-imidazol-4-yl)-N'-(naphthalen-2-ylsulfonyl)propanehydrazide hydrochloride; (2S)-2-amino-3-(1H-imidazol-4-yl)-N'-[(4-iodophenyl)sulfonyl]propanehydrazide hydrochloride (submicromolar activator of isoform CA II, but shows much higher affinities for isoforms CA I and IX); (2S)-2-amino-3-(1H-imidazol-4-yl)-N'-[(4-methoxyphenyl)sulfonyl]propanehydrazide hydrochloride; (2S)-2-amino-3-(1H-imidazol-4-yl)-N'-[(4-methylphenyl)sulfonyl]propanehydrazide hydrochloride (effective CA IX activator); (2S)-2-amino-3-(1H-imidazol-4-yl)-N'-[(4-nitrophenyl)sulfonyl]propanehydrazide hydrochloride (effective CA IX activator); (2S)-2-amino-3-(1H-imidazol-4-yl)-N'-[(pentafluorophenyl)sulfonyl]propanehydrazide hydrochloride; (2S)-2-amino-3-(1H-imidazol-4-yl)-N'-[[4-(trifluoromethyl)phenyl]sulfonyl]propanehydrazide hydrochloride; (2S)-2-amino-N'-(biphenyl-4-ylsulfonyl)-3-(1H-imidazol-4-yl)propanehydrazide hydrochloride; (2S)-2-amino-N'-[(4-bromophenyl)sulfonyl]-3-(1H-imidazol-4-yl)propanehydrazide hydrochloride (effective CA IX activator); (2S)-2-amino-N'-[(4-chlorophenyl)sulfonyl]-3-(1H-imidazol-4-yl)propanehydrazide hydrochloride; (2S)-2-amino-N'-[(4-cyanophenyl)sulfonyl]-3-(1H-imidazol-4-yl)propanehydrazide hydrochloride; (2S)-2-amino-N'-[(4-fluorophenyl)sulfonyl]-3-(1H-imidazol-4-yl)propanehydrazide hydrochloride (effective CA IX activator); (2S)-2-amino-N'-[(4-tert-butylphenyl)sulfonyl]-3-(1H-imidazol-4-yl)propanehydrazide hydrochloride; L-His
Localisation: cytosol (isoforms CA I and CA II); membrane (isoform CA IX is a transmembrane enzyme)
Names used: CA I (isozyme); CA II (isozyme); CA IX (isozyme); carbonic anhydrase

Guezel, O.; Innocenti, A.; Scozzafava, A.; Salman, A.; Supuran, C.T. Carbonic anhydrase inhibitors. Phenacetyl-, pyridylacetyl- and thienylacetyl-substituted aromatic sulfonamides act as potent and selective isoform VII inhibitors (2009), Bioorg. Med. Chem. Lett., 19, 3170-3173.
Organisms: Homo sapiens
Natural substrates and products: CO2 + H2O <=> H2CO3
Inhibitors (-): 4-(2-phenylacetamido)-3-bromobenzenesulfonamide; 4-(2-phenylacetamido)-3-chlorobenzenesulfonamide; 4-(2-phenylacetamido)-3-fluorobenzenesulfonamide; 4-(2-phenylacetamido)benzenesulfonamide; 4-(2-phenylacetamidoethyl)benzenesulfonamide; 4-(2-phenylacetamidomethyl)benzenesulfonamide; 4-(2-pyridin-2-ylacetamido)benzenesulfonamide; 4-(2-pyridin-4-ylacetamido)benzenesulfonamide; 4-(2-pyridin-4-ylacetamidoethyl)benzenesulfonamide; 4-[2-(2-thienyl)acetamidoethyl]benzenesulfonamide; 4-[2-(2-thienyl)acetamidomethyl]benzenesulfonamide; 4-[2-(2-thienyl)acetamido]-3-bromobenzenesulfonamide; 4-[2-(2-thienyl)acetamido]-3-chlorobenzenesulfonamide; 4-[2-(2-thienyl)acetamido]-3-fluorobenzenesulfonamide; 4-[2-(2-thienyl)acetamido]benzenesulfonamide; 5-(2-phenylacetamido)-1,3,4-thiadiazole-2-sulfonamide; 5-[2-(2-thienyl)acetamido]-1,3,4-thiadiazole-2-sulfonamide; acetazolamide; ethoxzolamide; topiramate; zonisamide
Ki: 0.0000008 mM for ethoxzolamide (isoform CA VII); 0.0000009 mM for topiramate (isoform CA VII); 0.0000025 mM for acetazolamide (isoform CA VII); 0.0000047 mM for 4-(2-phenylacetamido)benzenesulfonamide (isoform CA VII); 0.0000053 mM for 4-(2-phenylacetamido)-3-bromobenzenesulfonamide (isoform CA VII); 0.0000054 mM for 4-(2-phenylacetamido)-3-fluorobenzenesulfonamide (isoform CA VII); 0.0000055 mM for 4-(2-phenylacetamidoethyl)benzenesulfonamide (isoform CA VII); 0.0000061 mM for 5-(2-phenylacetamido)-1,3,4-thiadiazole-2-sulfonamide (isoform CA VII); 0.0000062 mM for 4-[2-(2-thienyl)acetamido]benzenesulfonamide (isoform CA VII); 0.0000068 mM for 4-(2-phenylacetamidomethyl)benzenesulfonamide (isoform CA VII); 0.0000069 mM for 4-[2-(2-thienyl)acetamido]-3-chlorobenzenesulfonamide (isoform CA VII); 0.0000069 mM for 5-[2-(2-thienyl)acetamido]-1,3,4-thiadiazole-2-sulfonamide (isoform CA VII); 0.0000069 mM for 4-(2-phenylacetamido)-3-chlorobenzenesulfonamide (isoform CA VII); 0.000007 mM for 4-[2-(2-thienyl)acetamido]-3-fluorobenzenesulfonamide (isoform CA VII); 0.0000071 mM for 4-[2-(2-thienyl)acetamidomethyl]benzenesulfonamide (isoform CA VII); 0.0000072 mM for 4-[2-(2-thienyl)acetamido]-3-bromobenzenesulfonamide (isoform CA VII); 0.0000076 mM for 4-[2-(2-thienyl)acetamidoethyl]benzenesulfonamide (isoform CA VII); 0.0000077 mM for 4-(2-pyridin-2-ylacetamido)benzenesulfonamide (isoform CA VII); 0.0000079 mM for 4-(2-pyridin-4-ylacetamido)benzenesulfonamide (isoform CA VII); 0.0000085 mM for 4-(2-pyridin-4-ylacetamidoethyl)benzenesulfonamide (isoform CA VII); 0.000117 mM for zonisamide (isoform CA VII)
Localisation: cytosol
Names used: CA I (isoform); CA II (isoform); CA VII (isoform); carbonic anhydrase

Innocenti, A.; Leewattanapasuk, W.; Manole, G.; Scozzafava, A.; Muehlschlegel, F.A.; Supuran, C.T. Carbonic anhydrase activators: Activation of the beta-carbonic anhydrase from the pathogenic yeast Candida glabrata with amines and amino acids (2010), Bioorg. Med. Chem. Lett., 20, 1701-1704.
Organisms: [Candida] glabrata
Substrates and products: CO2 + H2O <=> H2CO3
Activators (+): 1-(2-aminoethyl)-piperazine (activation constant of 0.0149 mM); 2-(2-aminoethyl)pyridine (activation constant of 0.0163 mM); 2-pyridyl-methylamine (activation constant of 0.015 mM); 4-(2-aminoethyl)-morpholine (activation constant of 0.0101 mM); 4-amino-L-phenylalanine (activation constant of 0.0316 mM); D-Dopa (activation constant of 0.0151 mM); D-His (activation constant of 0.0212 mM); D-Phe (activation constant of 0.0157 mM); D-Trp (activation constant of 0.0121 mM); D-Tyr (best activator, activation constant of 0.0071 mM); dopamine (activation constant of 0.0276 mM); histamine (activation constant of 0.0274 mM); L-adrenaline (activation constant of 0.0108 mM); L-Dopa (activation constant of 0.0233 mM); L-His (activation constant of 0.037 mM); L-Phe (activation constant of 0.0241 mM); L-Trp (activation constant of 0.0228 mM); L-Tyr (best activator, activation constant of 0.0095 mM); serotonin (activation constant of 0.0167 mM)
KM: 7.9 mM for histamine (at 25°C, pH 8.3 in 20 mM Tris buffer and 20 mM NaClO4)
kcat: 380000 s-1 for histamine (at 25°C, pH 8.3 in 20 mM Tris buffer and 20 mM NaClO4); 1070000 s-1 for histamine (at 25°C, pH 8.3 in 20 mM Tris buffer and 20 mM NaClO4, in the presence of 0.01 mM histamine)
Names used: beta-carbonic anhydrase

Vullo, D.; Nishimori, I.; Scozzafava, A.; Koehler, S.; Winum, J.Y.; Supuran, C.T. Inhibition studies of a beta-carbonic anhydrase from Brucella suis with a series of water soluble glycosyl sulfanilamides (2010), Bioorg. Med. Chem. Lett., 20, 2178-2182.
Organisms: Brucella suis
Protein: A0A0H3GB68
Substrates and products: CO2 + H2O <=> H2CO3
Inhibitors (-): 4-[(3,4,5-trihydroxytetrahydro-2H-pyran-2-yl)amino]benzenesulfonamide; 4-[[(2R,3R)-3,4,5-trihydroxy-6-methyltetrahydro-2H-pyran-2-yl]amino]benzenesulfonamide; 4-[[(2R,5S)-3,4,5-trihydroxy-6-methyltetrahydro-2H-pyran-2-yl]amino]benzenesulfonamide; 4-[[(3R)-3,4,5-trihydroxy-6-(hydroxymethyl)tetrahydro-2H-pyran-2-yl]amino]benzenesulfonamide; 4-[[(3R,4R)-3,4,5-trihydroxytetrahydro-2H-pyran-2-yl]amino]benzenesulfonamide; 4-[[(4R)-3,4,5-trihydroxytetrahydro-2H-pyran-2-yl]amino]benzenesulfonamide; 4-[[(5R)-3,4,5-trihydroxy-6-(hydroxymethyl)tetrahydro-2H-pyran-2-yl]amino]benzenesulfonamide; 4-[[3,4,5-trihydroxy-6-(hydroxymethyl)tetrahydro-2H-pyran-2-yl]amino]benzenesulfonamide; acetazolamide (i.e. 5-acetamido-1,3,4-thiadiazole-2-sulfonamide); sulfanilamide (quite weak CA 1 inhibitor)
Ki: 0.0000089 mM for 4-[[(4R)-3,4,5-trihydroxytetrahydro-2H-pyran-2-yl]amino]benzenesulfonamide (at 20°C, pH 8.3 in 20 mM Tris-HCl buffer and 20 mM NaCl); 0.0000092 mM for 4-[[(5R)-3,4,5-trihydroxy-6-(hydroxymethyl)tetrahydro-2H-pyran-2-yl]amino]benzenesulfonamide (at 20°C, pH 8.3 in 20 mM Tris-HCl buffer and 20 mM NaCl); 0.000019 mM for 4-[[(2R,3R)-3,4,5-trihydroxy-6-methyltetrahydro-2H-pyran-2-yl]amino]benzenesulfonamide (at 20°C, pH 8.3 in 20 mM Tris-HCl buffer and 20 mM NaCl); 0.000028 mM for 4-[[(2R,5S)-3,4,5-trihydroxy-6-methyltetrahydro-2H-pyran-2-yl]amino]benzenesulfonamide (at 20°C, pH 8.3 in 20 mM Tris-HCl buffer and 20 mM NaCl); 0.000063 mM for acetazolamide (at 20°C, pH 8.3 in 20 mM Tris-HCl buffer and 20 mM NaCl); 0.000065 mM for 4-[[(3R,4R)-3,4,5-trihydroxytetrahydro-2H-pyran-2-yl]amino]benzenesulfonamide (at 20°C, pH 8.3 in 20 mM Tris-HCl buffer and 20 mM NaCl); 0.000067 mM for 4-[(3,4,5-trihydroxytetrahydro-2H-pyran-2-yl)amino]benzenesulfonamide (at 20°C, pH 8.3 in 20 mM Tris-HCl buffer and 20 mM NaCl); 0.000103 mM for 4-[[(3R)-3,4,5-trihydroxy-6-(hydroxymethyl)tetrahydro-2H-pyran-2-yl]amino]benzenesulfonamide (at 20°C, pH 8.3 in 20 mM Tris-HCl buffer and 20 mM NaCl); 0.00011 mM for 4-[[3,4,5-trihydroxy-6-(hydroxymethyl)tetrahydro-2H-pyran-2-yl]amino]benzenesulfonamide (at 20°C, pH 8.3 in 20 mM Tris-HCl buffer and 20 mM NaCl); 0.0025 mM for sulfanilamide (at 20°C, pH 8.3 in 20 mM Tris-HCl buffer and 20 mM NaCl)
kcat: 640000 s-1 for CO2 (at 20°C, pH 8.3 in 20 mM Tris-HCl buffer and 20 mM NaCl)
kcat/KM: 39000 mM-1 s-1 for CO2
Names used: beta-carbonic anhydrase; CA 1

Guezel, O.; Innocenti, A.; Scozzafava, A.; Salman, A.; Supuran, C.T. Carbonic anhydrase inhibitors. Aromatic/heterocyclic sulfonamides incorporating phenacetyl, pyridylacetyl and thienylacetyl tails act as potent inhibitors of human mitochondrial isoforms VA and VB (2009), Bioorg. Med. Chem., 17, 4894-4899.
Organisms: Homo sapiens
Protein: CA5A (P35218), CA5B (Q9Y2D0)
Natural substrates and products: CO2 + H2O <=> H2CO3
Inhibitors (-): 4-(2-phenylacetamido)-3-bromobenzenesulfonamide; 4-(2-phenylacetamido)-3-chlorobenzenesulfonamide; 4-(2-phenylacetamido)-3-fluorobenzenesulfonamide; 4-(2-phenylacetamido)benzenesulfonamide; 4-(2-phenylacetamidoethyl)benzenesulfonamide; 4-(2-phenylacetamidomethyl)benzenesulfonamide; 4-(2-pyridin-2-ylacetamido)benzenesulfonamide; 4-(2-pyridin-4-ylacetamido)benzenesulfonamide; 4-(2-pyridin-4-ylacetamidoethyl)benzenesulfonamide; 4-[2-(2-thienyl)acetamidoethyl]benzenesulfonamide; 4-[2-(2-thienyl)acetamidomethyl]benzenesulfonamide; 4-[2-(2-thienyl)acetamido]-3-bromobenzenesulfonamide; 4-[2-(2-thienyl)acetamido]-3-chlorobenzenesulfonamide; 4-[2-(2-thienyl)acetamido]-3-fluorobenzenesulfonamide; 4-[2-(2-thienyl)acetamido]benzenesulfonamide; 5-(2-phenylacetamido)-1,3,4-thiadiazole-2-sulfonamide; 5-[2-(2-thienyl)acetamido]-1,3,4-thiadiazole-2-sulfonamide; acetazolamide; topiramate; zonisamide
IC50: 0.0054 mM for acetazolamide (carbonic anhydrase VB, in 10 mM HEPES (pH 7.4), 0.1 M Na2SO4 or NaClO4, at 25°C); 0.0059 mM for 4-(2-phenylacetamido)-3-bromobenzenesulfonamide (carbonic anhydrase VB, in 10 mM HEPES (pH 7.4), 0.1 M Na2SO4 or NaClO4, at 25°C); 0.0061 mM for 5-(2-phenylacetamido)-1,3,4-thiadiazole-2-sulfonamide (carbonic anhydrase VB, in 10 mM HEPES (pH 7.4), 0.1 M Na2SO4 or NaClO4, at 25°C); 0.0067 mM for 4-(2-phenylacetamido)benzenesulfonamide (carbonic anhydrase VA, in 10 mM HEPES (pH 7.4), 0.1 M Na2SO4 or NaClO4, at 25°C); 0.0068 mM for 4-(2-pyridin-2-ylacetamido)benzenesulfonamide (carbonic anhydrase VA, in 10 mM HEPES (pH 7.4), 0.1 M Na2SO4 or NaClO4, at 25°C); 0.0068 mM for 4-(2-pyridin-2-ylacetamido)benzenesulfonamide (carbonic anhydrase VB, in 10 mM HEPES (pH 7.4), 0.1 M Na2SO4 or NaClO4, at 25°C); 0.0069 mM for 4-[2-(2-thienyl)acetamido]-3-fluorobenzenesulfonamide (carbonic anhydrase VA, in 10 mM HEPES (pH 7.4), 0.1 M Na2SO4 or NaClO4, at 25°C); 0.007 mM for 4-[2-(2-thienyl)acetamido]benzenesulfonamide (carbonic anhydrase VB, in 10 mM HEPES (pH 7.4), 0.1 M Na2SO4 or NaClO4, at 25°C); 0.0071 mM for 4-(2-phenylacetamido)-3-bromobenzenesulfonamide (carbonic anhydrase VA, in 10 mM HEPES (pH 7.4), 0.1 M Na2SO4 or NaClO4, at 25°C); 0.0072 mM for 4-[2-(2-thienyl)acetamido]benzenesulfonamide (carbonic anhydrase VA, in 10 mM HEPES (pH 7.4), 0.1 M Na2SO4 or NaClO4, at 25°C); 0.0072 mM for 4-[2-(2-thienyl)acetamidomethyl]benzenesulfonamide (carbonic anhydrase VB, in 10 mM HEPES (pH 7.4), 0.1 M Na2SO4 or NaClO4, at 25°C); 0.0073 mM for 4-(2-pyridin-4-ylacetamido)benzenesulfonamide (carbonic anhydrase VA, in 10 mM HEPES (pH 7.4), 0.1 M Na2SO4 or NaClO4, at 25°C); 0.0074 mM for 5-[2-(2-thienyl)acetamido]-1,3,4-thiadiazole-2-sulfonamide (carbonic anhydrase VB, in 10 mM HEPES (pH 7.4), 0.1 M Na2SO4 or NaClO4, at 25°C); 0.0075 mM for 4-[2-(2-thienyl)acetamido]-3-bromobenzenesulfonamide (carbonic anhydrase VA, in 10 mM HEPES (pH 7.4), 0.1 M Na2SO4 or NaClO4, at 25°C); 0.0076 mM for 5-[2-(2-thienyl)acetamido]-1,3,4-thiadiazole-2-sulfonamide (carbonic anhydrase VA, in 10 mM HEPES (pH 7.4), 0.1 M Na2SO4 or NaClO4, at 25°C); 0.0076 mM for 4-(2-pyridin-4-ylacetamidoethyl)benzenesulfonamide (carbonic anhydrase VA, in 10 mM HEPES (pH 7.4), 0.1 M Na2SO4 or NaClO4, at 25°C); 0.0077 mM for 4-[2-(2-thienyl)acetamido]-3-chlorobenzenesulfonamide (carbonic anhydrase VA, in 10 mM HEPES (pH 7.4), 0.1 M Na2SO4 or NaClO4, at 25°C); 0.0079 mM for 4-[2-(2-thienyl)acetamido]-3-fluorobenzenesulfonamide (carbonic anhydrase VB, in 10 mM HEPES (pH 7.4), 0.1 M Na2SO4 or NaClO4, at 25°C); 0.0079 mM for 4-(2-phenylacetamido)benzenesulfonamide (carbonic anhydrase VB, in 10 mM HEPES (pH 7.4), 0.1 M Na2SO4 or NaClO4, at 25°C); 0.008 mM for 4-[2-(2-thienyl)acetamidoethyl]benzenesulfonamide (carbonic anhydrase VB, in 10 mM HEPES (pH 7.4), 0.1 M Na2SO4 or NaClO4, at 25°C); 0.0081 mM for 4-(2-phenylacetamidoethyl)benzenesulfonamide (carbonic anhydrase VA, in 10 mM HEPES (pH 7.4), 0.1 M Na2SO4 or NaClO4, at 25°C); 0.0081 mM for 4-(2-phenylacetamido)-3-fluorobenzenesulfonamide (carbonic anhydrase VB, in 10 mM HEPES (pH 7.4), 0.1 M Na2SO4 or NaClO4, at 25°C); 0.0081 mM for 4-(2-phenylacetamido)-3-chlorobenzenesulfonamide (carbonic anhydrase VB, in 10 mM HEPES (pH 7.4), 0.1 M Na2SO4 or NaClO4, at 25°C); 0.0082 mM for 4-(2-phenylacetamido)-3-chlorobenzenesulfonamide (carbonic anhydrase VA, in 10 mM HEPES (pH 7.4), 0.1 M Na2SO4 or NaClO4, at 25°C); 0.0082 mM for 4-(2-phenylacetamidoethyl)benzenesulfonamide (carbonic anhydrase VB, in 10 mM HEPES (pH 7.4), 0.1 M Na2SO4 or NaClO4, at 25°C); 0.0083 mM for 4-(2-phenylacetamido)-3-fluorobenzenesulfonamide (carbonic anhydrase VA, in 10 mM HEPES (pH 7.4), 0.1 M Na2SO4 or NaClO4, at 25°C); 0.0083 mM for 4-(2-phenylacetamidomethyl)benzenesulfonamide (carbonic anhydrase VB, in 10 mM HEPES (pH 7.4), 0.1 M Na2SO4 or NaClO4, at 25°C); 0.0084 mM for 5-(2-phenylacetamido)-1,3,4-thiadiazole-2-sulfonamide (carbonic anhydrase VA, in 10 mM HEPES (pH 7.4), 0.1 M Na2SO4 or NaClO4, at 25°C)